MNXR197069: 3beta,22alpha-dihydroxysteroid 3-dehydrogenase

Reaction: a reduced flavin (MNXM728238) + O2 (MNXM735438) + teasterone (MNXM740746) = an oxidized flavin (MNXM729100) + 3-dehydroteasterone (MNXM734861) + 2 H2O (WATER)
Not balanced or not checked.
EC numbers: 1.14.19.79 (3beta,22alpha-dihydroxysteroid 3-dehydrogenase)

The same reaction in each source database:
- MetaCyc RXN-717: teasterone + a reduced [NADPH-hemoprotein reductase] + dioxygen => 3-dehydroteasterone + an oxidized [NADPH-hemoprotein reductase] + 2 H2O
